MNXR110047: N-acetyllactosaminide 3-alpha-galactosyltransferase

Reaction: UDP (MNXM1102130) + G00038 (MNXM9309) = Lc4Cer (MNXM728042) + UDP-D-galactose (MNXM741191)
Not balanced or not checked.
Compounds:
- UDP (MNXM1102130; keggG:G10619)
- G00038 (MNXM9309; keggG:G00038)
- Lc4Cer (MNXM728042; keggG:G00037)
- UDP-D-galactose (MNXM741191; keggG:G10609)
EC numbers: 2.4.1.87 (N-acetyllactosaminide 3-alpha-galactosyltransferase)

The same reaction in each source database:
- KEGG R06169: UDP-D-galactose + Lc4Cer <=> UDP + G00038
